Reaction: undecanoate + 2 H(+) + NADPH = undecanal + NADP(+) + H2O
Mass and charge balanced.
Compounds:
- undecanoate (MNXM13228; chebi:32369), C11H21O2, charge -1, SMILES CCCCCCCCCCC(=O)[O-]
- H(+) (MNXM1; mnx:PROTON), H, charge 1, SMILES [H+]
- NADPH (MNXM738702; chebi:57783), C21H26N7O17P3, charge -4, SMILES NC(=O)C1=CN([C@@H]2O[C@H](COP(=O)([O-])OP(=O)([O-])OC[C@H]3O[C@@H](N4C=NC5=C4N=CN=C5N)[C@H](OP(=O)([O-])[O-])[C@@H]3O)[C@@H](O)[C@H]2O)C=CC1
- undecanal (MNXM29216; chebi:46202), C11H22O, charge 0, SMILES CCCCCCCCCCC=O
- NADP(+) (MNXM5; chebi:58349), C21H25N7O17P3, charge -3, SMILES NC(=O)C1=CC=C[N+]([C@@H]2O[C@H](COP(=O)([O-])OP(=O)([O-])OC[C@H]3O[C@@H](N4C=NC5=C4N=CN=C5N)[C@H](OP(=O)([O-])[O-])[C@@H]3O)[C@@H](O)[C@H]2O)=C1
- H2O (WATER; mnx:WATER), H2O, charge 0, SMILES [H]O[H]

The same reaction in each source database:
- SABIO-RK: H2O + NADP+ + Undecanal = H+ + NADPH + Undecanoate

Names: aminobutyraldehyde dehydrogenase
EC numbers: 1.2.1.19 (aminobutyraldehyde dehydrogenase)
Source identifiers: SABIO-RK 11137
MetaNetX MNXR130277
